24-Methylenecholesterol (cpd14517) in ModelSEED biochemistry

formula C28H46O, charge 0, mass 398.0; SMILES C=C(CC[C@@H](C)[C@H]1CC[C@H]2[C@@H]3CC=C4C[C@@H](O)CC[C@]4(C)[C@H]3CC[C@]12C)C(C)C; InChIKey INDVLXYUCBVVKW-PXBBAZSNSA-N

Synonyms: 24-methylencholesterol; 24-methylene-cholest-5-en-3beta-ol; Chalinasterol; Ostreasterol; chalinasterol; ergosta-5,24(28)-dien-3beta-ol

KEGG C15781; MetaCyc CPD-706; ChEBI 19812

Formed in:
- 2 NADPH + 5-Dehydroepisterol => 2 NADP + 24-Methylenecholesterol (rxn24240, EC 1.3.1.21)
Consumed in:
- S-Adenosyl-homocysteine + H+ + 24-Methylenecholesterol => S-Adenosyl-L-methionine + Desmosterol (rxn06465)
- 24-Methylenecholesterol => 2 H+ + 5-Dehydroepisterol (rxn07323, EC 1.3.1.21)
- NADPH + H+ + 24-Methylenecholesterol => NADP + Campesterol (rxn07324, EC 1.3.1.72)
- 24-Methylenecholesterol <=> 24-methyldesmosterol (rxn23906)
- NADP + 24-Methylenecholesterol <=> NADPH + H+ + 5-Dehydroepisterol (rxn48122)
- UDP-glucose + 24-Methylenecholesterol <=> UDP + H+ + 24-methylene cholesteryl beta-D-glucoside (rxn55159)
- S-Adenosyl-L-methionine + 24-Methylenecholesterol <=> S-Adenosyl-homocysteine + H+ + Fucosterol (rxn57032)
- NADPH + H+ + 24-Methylenecholesterol => NADP + (24S)-methylcholest-5-en-3beta-ol (rxn58787)